A KEGG ortholog group

Pathways:
* Proteasome (map03050)
* Alzheimer disease (map05010)
* Parkinson disease (map05012)
* Amyotrophic lateral sclerosis (map05014)
* Huntington disease (map05016)
* Spinocerebellar ataxia (map05017)
* Prion disease (map05020)
* Pathways of neurodegeneration - multiple diseases (map05022)

Functional classification:
* KEGG Orthology (KO) > Brite Hierarchies > Protein families: metabolism > Peptidases and inhibitors
* KEGG Orthology (KO) > Brite Hierarchies > Protein families: genetic information processing > Proteasome
* Enzymes > 3. Hydrolases > 3.4  Acting on peptide bonds (peptidases) > 3.4.25  Threonine endopeptidases > 3.4.25.1  proteasome endopeptidase complex
* Peptidases and inhibitors > Threonine peptidases > Family T1: proteasome family
* Proteasome > Eukaryotic proteasome > Core particles (20S proteasome) > beta type subunits

This ortholog is 20S proteasome subunit beta 1.
KEGG ortholog K02738
Symbol: PSMB6
EC: 3.4.25.1

Genes in model organisms:
* Homo sapiens (human): PSMB6
* Mus musculus (house mouse): Psmb6
* Drosophila melanogaster (fruit fly): Prosbeta1
* Caenorhabditis elegans (nematode): pbs-1
* Saccharomyces cerevisiae (budding yeast): PRE3
* Arabidopsis thaliana (thale cress): PBA1
* Rattus norvegicus (rat): Psmb6l1, Psmb6
* Danio rerio (zebrafish): psmb6, psmb12
* Schizosaccharomyces pombe (fission yeast): pre3
* Oryza sativa japonica (Japanese rice): 4330861, 4340065

Cross-references:
* COG: COG0638

References:
* Schauer TM et al. Proteasomes from Dictyostelium discoideum: characterization of structure and function. J Struct Biol 111:135-47 (1993) PMID:8130037
* Akiyama K et al. cDNA cloning and interferon gamma down-regulation of proteasomal subunits X and Y. Science 265:1231-4 (1994) PMID:8066462
